beta-D-glucosyl-(C55 omega-saturated dolichyl phosphate) (cpd33043) in ModelSEED biochemistry

formula C61H104O9P, charge -1, mass 1012.461; SMILES C/C(=C/CC/C(C)=C\CC/C(C)=C\CC/C(C)=C\CCC(C)CCOP(=O)([O-])O[C@H]1O[C@H](CO)[C@@H](O)[C@H](O)[C@H]1O)CC/C=C(/C)CC/C=C(/C)CC/C=C(/C)CC/C=C(\C)CC/C=C(\C)CCCC(C)C; InChIKey MBYVKTIIZNUHKN-XHCMZTDYSA-M

Synonyms: alpha-D-glucosyl-(C55 omega-saturated dolichyl phosphate)

MetaCyc CPD-17893

Formed in:
- UDP-glucose + omega-saturated C55 dolichol phosphate <=> UDP + beta-D-glucosyl-(C55 omega-saturated dolichyl phosphate) (rxn48400)
Consumed in:
- UDPglucuronate + beta-D-glucosyl-(C55 omega-saturated dolichyl phosphate) <=> UDP + H+ + beta-D-GlcA-(1->4)-beta-D-Glc-DolP (rxn41083, EC 2.4.1.356)